Relations of Homo sapiens SNORD73A in Comparative Toxicogenomics Database, through Pathway Commons

SNORD73A is affected by (-)-epigallocatechin 3-gallate [PMID 22079256]; Resveratrol [PMID 23557933]; aflatoxin B1 [PMID 27153756]; potassium chromate [PMID 22079256].